Mipomersen sodium (USAN)
KEGG drug D08946
Also called: Kynamro (TN)

Properties:
  Formula: C230H305N67Na19O122P19S19
  Exact mass: 7589.7486
  Mol weight: 7594.8005
  Type: Nucleotide Antisense oligonucleotide
  Sequence: 5'-mG-mC*-mC*-mU*-mC*-dA-dG-dT-dC*-dT-dG-dC*-dT-dT-dC*-mG-mC*-mA-mC*-mC*-3' 2'-O-(2-methoxyethyl) nucleoside (m) and 2'-deoxynucleoside (d) with  methyl  group  at  position  5 of  C  and  U  (*)

Efficacy:
  Antihyperlipidemic, Apolipoprotein B production inhibitor

Diseases:
  Homozygous familial hypercholesterolemia

Targets:
  APOB (mRNA)

Classification:
  Anatomical Therapeutic Chemical (ATC) classification > C CARDIOVASCULAR SYSTEM > C10 LIPID MODIFYING AGENTS > C10A LIPID MODIFYING AGENTS, PLAIN > C10AX Other lipid modifying agents > C10AX11 Mipomersen
  Target-based classification of drugs > Not elsewhere classified > Organismal systems > Digestive system > APOB
  New drug approvals in the USA [br08319.html] > New molecular entities and new therapeutic biological products
  New drug approvals in the USA, Europe and Japan [br08328.html] > Approval dates by FDA, EMA and PMDA

Comment:
  Treatment of hypercholesterolemia
  ATC code: C10AX11

Cross-references:
  CAS: 629167-92-6
  PubChem: 96025629
